Paper: A genetic screen for increasing metabolic flux in the isoprenoid pathway of Saccharomyces cerevisiae: Isolation of SPT15 mutants using the screen. M. Wadhwa, et al. Metab Eng Commun. 2016 Dec;3:164-172. PMC5779727, F35
Pathway figure: A genetic screen for increasing metabolic flux in the isoprenoid pathway of Saccharomyces cerevisiae: Isolation of SPT15 mutants using the screen
